ATP4 (SGD:S000005999)
Organism: Saccharomyces cerevisiae S288C
Type: Gene Ontology causal activity model

Annotated activities:
- ATP4 acts in proton motive force-driven ATP synthesis [PMID 8068646]
- ATP4 acts in protein-containing complex assembly (occurs in mitochondrion; output proton-transporting ATP synthase complex) [PMID 18293929]
Other statements:
- ATP4 (contributes to proton-transporting ATP synthase activity, rotational mechanism) [PMID 20691145]
- ATP4 (contributes to proton-transporting ATPase activity, rotational mechanism) [PMID 8068646]
- ATP4 (located in mitochondrion) [PMID 16823961]
- ATP4 (part of proton-transporting ATP synthase complex) [PMID 18722382]